Palustradienol (cpd19487) in ModelSEED biochemistry

formula C20H32O, charge 0, mass 288.0; SMILES CC(C)C1=CC2=C(CC1)[C@@]1(C)CCC[C@@](C)(CO)[C@@H]1CC2; InChIKey PMRGRURZTGRVDP-SLFFLAALSA-N

KEGG C18219; MetaCyc CPD-8714

Formed in:
- Palustradiene => Palustradienol (rxn15973, EC 1.14.13.-)
- NADPH + O2 + H+ + Palustradiene => H2O + NADP + Palustradienol (rxn24980, EC 1.14.13.-)
- NADPH + eicosanal => NADP + 9 H+ + Palustradienol (rxn36155, EC 1.1.1.71)
- NADH + eicosanal => NAD + 9 H+ + Palustradienol (rxn36156, EC 1.1.1.71)
- NADPH + H+ + neoabietadienal => NADP + Palustradienol (rxn36272, EC 1.1.1.71)
- NADH + H+ + neoabietadienal => NAD + Palustradienol (rxn36273, EC 1.1.1.71)
- NADPH + H+ + Isopimaradienal => NADP + Palustradienol (rxn36282, EC 1.1.1.71)
- NADH + H+ + Isopimaradienal => NAD + Palustradienol (rxn36283, EC 1.1.1.71)
Consumed in:
- Palustradienol => 2 H+ + Palustradienal (rxn15974, EC 1.14.13.-)
- NADPH + O2 + H+ + Palustradienol => H2O + NADP + palustradiene-diol (rxn24981, EC 1.14.13.-)
- NADP + Palustradienol <=> NADPH + H+ + Abietal (rxn36240, EC 1.1.1.71)
- NAD + Palustradienol <=> NADH + H+ + Abietal (rxn36241, EC 1.1.1.71)
- NADP + Palustradienol <=> NADPH + H+ + levopimaradienal (rxn36258, EC 1.1.1.71)
- NAD + Palustradienol <=> NADH + H+ + levopimaradienal (rxn36259, EC 1.1.1.71)
- NADP + Palustradienol <=> NADPH + H+ + Palustradienal (rxn36278, EC 1.1.1.71)
- NAD + Palustradienol <=> NADH + H+ + Palustradienal (rxn36279, EC 1.1.1.71)
- NADP + Palustradienol => NADPH + 3 H+ + dehydroabietadienal (rxn36280, EC 1.1.1.71)
- NAD + Palustradienol => NADH + 3 H+ + dehydroabietadienal (rxn36281, EC 1.1.1.71)